SF3B4 (Homo sapiens): relations recorded in Comparative Toxicogenomics Database
This database curates links between chemicals and genes. Its gene-to-gene pairs are inferred by rule, often only because both genes are linked to the same chemical, so the cited papers may not show a direct effect.

SF3B4 has its state changed by OGA.
SF3B4 is affected by (-)-epigallocatechin 3-gallate [PMID 22079256]; 2,2',4,4'-Tetrabromodiphenyl ether [PMID 31675489]; 2,4,6-tribromophenol [PMID 31675489]; 3',5'-cyclic UMP; 3,3',5,5'-tetrabromobisphenol A [PMID 31675489]; Arsenic [PMID 25304211]; CGP 52608 [PMID 28238834]; Copper [PMID 24690739]; Delta(9)-tetrahydrocannabinol [PMID 29691375]; N(alpha)-methyl-L-tryptophan [PMID 31054353]; Selenium [PMID 19244175]; acrolein [PMID 32699268]; alpha-pinene [PMID 32699268]; aristolochic acid A [PMID 33212167]; atrazine [PMID 22378314]; benzo[a]pyrene [PMID 20097212]; bisphenol F [PMID 34186270]; butanal [PMID 26079696]; cadmium atom [PMID 35301059]; cadmium dichloride [PMID 24527689]; chloropicrin [PMID 26352163]; copper(II) sulfate [PMID 19549813]; cyclosporin A [PMID 25562108]; dicrotophos [PMID 28302478]; disulfiram [PMID 24690739].
SF3B4 is affected by enzyme inhibitor [PMID 23301498]; folic acid [PMID 21867686, 25629700]; gold molecular entity [PMID 34973136]; haloperidol [PMID 34122009]; ionomycin [PMID 15477007]; ivermectin [PMID 32959892]; leflunomide [PMID 28988120]; ozone [PMID 32699268]; phorbol 13-acetate 12-myristate [PMID 15477007]; potassium chromate [PMID 22079256]; pyrrolidine dithiocarbamate [PMID 15477007]; quercetin [PMID 21632981]; ribonucleotide; silicon dioxide [PMID 34973136]; sodium arsenite [PMID 29361514, 34032870]; sunitinib [PMID 31533062]; thimerosal [PMID 27188386]; volatile organic compound [PMID 32699268].
SF3B4 is in a complex with RORA.